A biosynthetic gene cluster
Organism: Streptomyces sp. SCC 2136 (NCBI taxon 264024)
Biosynthetic class: PKS
Locus: AJ628018.2
Annotation: completeness unknown, quality questionable.

Genes, in cluster order
- schA1 (CAH10092.1; 327 aa, + strand): putative transport system permease ABC transporter. predicted role: transport
- schA2 (CAH10093.1; 295 aa, + strand): putative Oligogalacturonate transport system permease protein. predicted role: transport
- schA3 (CAH10094.1; 359 aa, - strand): putative 3-(2-hydroxyphenyl) propionic acid transporter. predicted role: transport
- schA4 (CAH10095.1; 221 aa, - strand): putative TetR family transcriptional regulator. predicted role: regulatory
- schA5 (CAH10096.1; 297 aa, + strand): putative shikimate 5-dehydrogenase
- schA6 (CAH10097.1; 626 aa, + strand): putative 4-hydroxyphenyl pyruvate dioxygenase
- schA7 (CAH10098.1; 493 aa, + strand): probable amino acid transporter transmembrane protein s. predicted role: biosynthetic, additional
- CAH10099.1 (320 aa, + strand): hypothetical protein
- schA9 (CAH10100.1; 197 aa, - strand): putative phosphate mutase. predicted role: biosynthetic, additional
- schA10 (CAH10101.1; 292 aa, - strand): putative 6-phosphogluconate dehydrogenase. predicted role: biosynthetic, additional
- schA11 (CAH10102.1; 467 aa, - strand): glucose-6-phosphate isomerase
- CAH10103.1 (311 aa, - strand): hypothetical protein
- schA13 (CAH10104.1; 558 aa, - strand): putative glucose-6-phosphate-1-dehydrogenase
- schA14 (CAH10105.1; 386 aa, - strand): putative trasnaldolase
- schA15 (CAH10106.1; 691 aa, - strand): putative transketolase. predicted role: biosynthetic, additional
- schA16 (CAH10107.1; 297 aa, + strand): putative AraC-family transcriptional regulator
- schA17 (CAF31374.1; 460 aa, - strand): putative endo-1,3-beta-glucanase
- schA18 (CAF31373.1; 335 aa, - strand): putative oxidoreductase. predicted role: biosynthetic, additional; domains TPP_enzyme_C
- schA19 (CAF31372.1; 596 aa, - strand): putative Oxidoreductase, alpha subunit
- schP1 (CAH10108.1; 617 aa, - strand): putative Acyl-CoA carboxylase. predicted role: biosynthetic, additional; domains ATP-grasp
- schP2 (CAF31370.1; 523 aa, - strand): putative methyl malonyl Co-A decarboxylase. predicted role: biosynthetic, additional
- schS1 (CAF31369.2; 340 aa, - strand): putative dNDP-hexose 3-ketoreductase. predicted role: biosynthetic, additional
- schS2 (CAF31368.1; 465 aa, - strand): putative NDP-hexose 2, 3-dehydratase
- schS3 (CAF31367.1; 434 aa, - strand): putative NDP-hexose 3-dehydratase. predicted role: biosynthetic, additional; domains DegT_DnrJ_EryC1
- schS4 (CAF31366.1; 319 aa, - strand): putative NDP-hexose 4-keto reductase. predicted role: biosynthetic, additional; domains RmlD_sub_bind
- schS5 (CAF31365.1; 328 aa, - strand): putative dNDP-glucose 4, 6-dehydratase. predicted role: biosynthetic, additional; domain order NAD_binding_4
- schS6 (CAF31364.1; 355 aa, - strand): putative dNDP-glucose synthetase. predicted role: biosynthetic, additional; domains NTP_transf_3
- schS7 (CAF31363.2; 378 aa, - strand): putative C-glycosyltransferase. predicted role: biosynthetic; domains MGT
- schS8 (CAF31362.1; 196 aa, - strand): putative NDP-hexose 3, 5-epimerase. predicted role: biosynthetic, additional; domains dTDP_sugar_isom
- schS9 (CAH10109.1; 390 aa, - strand): putative O-glycosyltransferase. predicted role: biosynthetic; domains MGT
- schS10 (CAH10110.1; 430 aa, - strand): putative O-glycosyltransferase. predicted role: biosynthetic; domains MGT
- schA20 (CAH10111.1; 407 aa, - strand): putative transporter. predicted role: transport
- schP3 (CAH10112.1; 607 aa, - strand): putative oxidase-reducatse. predicted role: biosynthetic, additional; domain order PKS_KR
- schP4 (CAH10113.1; 312 aa, - strand): putative aromatase. predicted role: biosynthetic, additional; domain order Polyketide_cyc2 - Polyketide_cyc2
- schP5 (CAH10114.1; 266 aa, - strand): putative ketoreducatse. predicted role: biosynthetic, additional; domain order PKS_KR
- schP6 (CAH10115.1; 89 aa, - strand): putative acyl carrier protein. predicted role: biosynthetic, additional; domain order ACP
- schP7 (CAH10116.1; 408 aa, - strand): putative chain length factor. predicted role: biosynthetic; domain order PKS_KS(Iterative-KS)
- schP8 (CAH10117.1; 420 aa, - strand): putative ketoacyl synthase. predicted role: biosynthetic; domain order PKS_KS(Iterative-KS)
- schP9 (CAH10118.1; 108 aa, - strand): putative cyclase. predicted role: biosynthetic, additional
- schP10 (CAH10119.1; 494 aa, - strand): putative oxygenase. predicted role: biosynthetic, additional
- schP11 (CAH10120.1; 291 aa, - strand): unknown
- schA21 (CAH10121.1; 251 aa, - strand): putative tetR-family regulatory protein. predicted role: regulatory
- CAH10122.1 (199 aa, + strand): hypothetical protein
- schA23 (CAH10123.1; 527 aa, + strand): putative transporter. predicted role: transport
- schA24 (CAH10124.1; 372 aa, + strand): putative oxidoreducatse. predicted role: biosynthetic, additional
- schA25 (CAH10125.1; 283 aa, + strand): putative repressor-response regulator. predicted role: regulatory
- schA26 (CAH10126.1; 532 aa, - strand): putative oxidoreducatse. predicted role: biosynthetic, additional
- schA27 (CAH10127.1; 250 aa, - strand): putative transcriptional regulator. predicted role: regulatory
- schA28 (CAH10128.1; 202 aa, + strand): putative 3-Oxoacyl carrier protein reducatse. predicted role: biosynthetic, additional
- CAH10129.1 (294 aa, + strand): hypothetical protein
- schA30 (CAH10130.1; 514 aa, + strand): feruloyl-CoA synthetase. predicted role: biosynthetic, additional; domain order AMP-binding
- schA31 (CAH10131.1; 262 aa, - strand): phenyl acetic acid responsive transcriptional repressor
- CAH10132.1 (556 aa, - strand): hypothetical protein
- schA33 (CAH10133.1; 549 aa, - strand): putative secreted protein
- schA34 (CAH10134.1; 971 aa, - strand): beta-galactosidae

References: PMID 17085966

This cluster makes Sch-47554, Sch-47555 (MIBiG BGC0000268).

Compounds
- Sch-47554: C37H38O13, 690.2312 Da; SMILES CC1OC(CCC1OC1OC(C)C(=O)C=C1)C1=CC=C2C(=O)C3=C(C=C[C@]4(O)C[C@](C)(CC(=O)[C@]34O)OC3OC(C)C(=O)C=C3)C(=O)C2=C1O; bioactivity: antifungal; database ids npatlas:NPA014552
- Sch-47555: C37H42O13, 694.2625 Da; SMILES CC1C(CCC(O1)OC2CCC(OC2C)C3=C(C4=C(C=C3)C(=O)C5=C(C4=O)C=C[C@]6([C@@]5(C(=O)C[C@](C6)(C)OC7C=CC(=O)C(O7)C)O)O)O)O; bioactivity: antifungal; database ids pubchem:122719